MNXR157902: Glycerol-3-phosphateacyltransferase(C18:1)

Reaction: Lysophosphatidic acid(plasmodium,C18:1) (MNXM1092558) + CoA (MNXM727276) = (9Z)-octadecenoyl-CoA (MNXM1364155) + sn-glycerol 3-phosphate (MNXM66)
Not balanced or not checked.
Compounds:
- Lysophosphatidic acid(plasmodium,C18:1) (MNXM1092558; biggM:alpa_pf_18_1)
- CoA (MNXM727276; chebi:57287), C21H32N7O16P3S, charge -4, SMILES CC(C)(COP(=O)([O-])OP(=O)([O-])OC[C@H]1O[C@@H](N2C=NC3=C2N=CN=C3N)[C@H](O)[C@@H]1OP(=O)([O-])[O-])[C@@H](O)C(=O)NCCC(=O)NCCS
- (9Z)-octadecenoyl-CoA (MNXM1364155; chebi:57387), C39H64N7O17P3S, charge -4, SMILES CCCCCCCC/C=C\CCCCCCCC(=O)SCCNC(=O)CCNC(=O)[C@H](O)C(C)(C)COP(=O)([O-])OP(=O)([O-])OC[C@H]1O[C@@H](N2C=NC3=C2N=CN=C3N)[C@H](O)[C@@H]1OP(=O)([O-])[O-]
- sn-glycerol 3-phosphate (MNXM66; chebi:57597), C3H7O6P, charge -2, SMILES O=P([O-])([O-])OC[C@H](O)CO

The same reaction in each source database:
- BiGG GPAM_pf_18_1 (Glycerol-3-phosphateacyltransferase(C18:1)): Coenzyme A + Lysophosphatidic acid(plasmodium,C18:1) = Glycerol 3-phosphate + Octadecenoyl-CoA (n-C18:1CoA)
